# TGF-beta receptor II-TGF-beta3 complex

Organism: Homo sapiens

## Subunits
Transforming growth factor beta-3 (TGFB3, UniProt P10600). Involved in embryogenesis and cell differentiation.
TGF-beta receptor type-2 (TGFBR2, UniProt P37173), EC 2.7.11.30. On ligand binding, forms a receptor complex consisting of two type II and two type I transmembrane serine/threonine kinases. Type II receptors phosphorylate and activate type I receptors which autophosphorylate, then bind and activate SMAD transcriptional regulators. Receptor for TGF-beta